A biochemical reaction

## Equation
Undecaprenyl phosphate alpha-L-Ara4FN + H2O <=> Undecaprenyl phosphate alpha-L-Ara4N + Formate

## Compounds
- H2O (C00001, H2O)
- Formate (C00058, CH2O2)
- Undecaprenyl phosphate alpha-L-Ara4FN (C16156, C61H100NO8P)
- Undecaprenyl phosphate alpha-L-Ara4N (C16157, C60H100NO7P)

## Substrate-product pairs
- Formate / Undecaprenyl phosphate alpha-L-Ara4FN (RC00323)
- Undecaprenyl phosphate alpha-L-Ara4FN / Undecaprenyl phosphate alpha-L-Ara4N (RC01575)

## Pathways
- Biosynthesis of various nucleotide sugars (map00541)
- Metabolic pathways (map01100)

## Modules
- Und-P-alpha-L-Ara4N biosynthesis, UDP-Glc => UDP-L-Ara4FN => Und-P-alpha-L-Ara4N (M00761)

Name of this reaction: 4-deoxy-4-formamido-L-arabinose-phosphoundecaprenol amidohydrolase
KEGG reaction R07662

## Enzymes
- (EC 3.5.1.-)

## Orthologs
- undecaprenyl phosphate-alpha-L-ara4FN deformylase (arnD, K13014): E. coli arnD

## Comment
- 4-deoxy-4-formamido-L-arabinose-phosphoundecaprenol deformylase

## Cross-references
- RHEA: 27737
